Organism: Hydrogenovibrio crunogenus (strain DSM 25203 / XCL-2) (Thiomicrospira crunogena)

Sub-pathway: L-histidine from 5-phospho-alpha-D-ribose 1-diphosphate
Step 1 of 9: ATP phosphoribosyltransferase, gene hisG (Tcr_0988), UniProt Q31GZ0, EC 2.4.2.17
  1-(5-phospho-beta-D-ribosyl)-ATP + diphosphate = 5-phospho-alpha-D-ribose 1-diphosphate + ATP [RHEA:18473]
  Location: Cytoplasm
  Function: Catalyzes the condensation of ATP and 5-phosphoribose 1-diphosphate to form N'-(5'-phosphoribosyl)-ATP (PR-ATP). Has a crucial role in the pathway because the rate of histidine biosynthesis seems to be controlled primarily by regulation of HisG enzymatic activity.
  Evidence for the pathway: by sequence model
Step 1 of 9: ATP phosphoribosyltransferase regulatory subunit, gene hisZ (Tcr_1093), UniProt Q31GN5
  Location: Cytoplasm
  Function: Required for the first step of histidine biosynthesis. May allow the feedback regulation of ATP phosphoribosyltransferase activity by histidine.
  Evidence for the pathway: by sequence model
Step 2 of 9: Phosphoribosyl-ATP pyrophosphatase, gene hisE (Tcr_1970), UniProt Q31E63, EC 3.6.1.31
  1-(5-phospho-beta-D-ribosyl)-ATP + H2O = 1-(5-phospho-beta-D-ribosyl)-5'-AMP + diphosphate + H(+) [RHEA:22828]
  Location: Cytoplasm
  Evidence for the pathway: by sequence model
Step 3 of 9: Phosphoribosyl-AMP cyclohydrolase, gene hisI (Tcr_0217), UniProt Q31J60, EC 3.5.4.19
  1-(5-phospho-beta-D-ribosyl)-5'-AMP + H2O = 1-(5-phospho-beta-D-ribosyl)-5-[(5-phospho-beta-D-ribosylamino)methylideneamino]imidazole-4-carboxamide [RHEA:20049]
  Cofactors: Mg(2+), Zn(2+)
  Location: Cytoplasm
  Function: Catalyzes the hydrolysis of the adenine ring of phosphoribosyl-AMP.
  Evidence for the pathway: by sequence model
Step 4 of 9: 1-(5-phosphoribosyl)-5-[(5-phosphoribosylamino)methylideneamino] imidazole-4-carboxamide isomerase, gene hisA (Tcr_1968), UniProt Q31E65, EC 5.3.1.16
  1-(5-phospho-beta-D-ribosyl)-5-[(5-phospho-beta-D-ribosylamino)methylideneamino]imidazole-4-carboxamide = 5-[(5-phospho-1-deoxy-D-ribulos-1-ylimino)methylamino]-1-(5-phospho-beta-D-ribosyl)imidazole-4-carboxamide [RHEA:15469]
  Location: Cytoplasm
  Evidence for the pathway: by sequence model
Step 5 of 9: Imidazole glycerol phosphate synthase subunit HisF, gene hisF (Tcr_1969), UniProt Q31E64, EC 4.3.2.10
  5-[(5-phospho-1-deoxy-D-ribulos-1-ylimino)methylamino]-1-(5-phospho-beta-D-ribosyl)imidazole-4-carboxamide + L-glutamine = D-erythro-1-(imidazol-4-yl)glycerol 3-phosphate + 5-amino-1-(5-phospho-beta-D-ribosyl)imidazole-4-carboxamide + L-glutamate + H(+) [RHEA:24793]
  Location: Cytoplasm
  Evidence for the pathway: by sequence model
Step 5 of 9: Imidazole glycerol phosphate synthase subunit HisH, gene hisH (Tcr_1967), UniProt Q31E66, EC 4.3.2.10, 3.5.1.2
  5-[(5-phospho-1-deoxy-D-ribulos-1-ylimino)methylamino]-1-(5-phospho-beta-D-ribosyl)imidazole-4-carboxamide + L-glutamine = D-erythro-1-(imidazol-4-yl)glycerol 3-phosphate + 5-amino-1-(5-phospho-beta-D-ribosyl)imidazole-4-carboxamide + L-glutamate + H(+) [RHEA:24793]
  L-glutamine + H2O = L-glutamate + NH4(+) [RHEA:15889]
  Location: Cytoplasm
  Evidence for the pathway: by sequence model
Step 6 of 9: Imidazoleglycerol-phosphate dehydratase, gene hisB (Tcr_1966), UniProt Q31E67, EC 4.2.1.19
  D-erythro-1-(imidazol-4-yl)glycerol 3-phosphate = 3-(imidazol-4-yl)-2-oxopropyl phosphate + H2O [RHEA:11040]
  Location: Cytoplasm
  Evidence for the pathway: by sequence model
Step 7 of 9: Histidinol-phosphate aminotransferase 1, gene hisC1 (Tcr_0591), UniProt Q31I36, EC 2.6.1.9
  L-histidinol phosphate + 2-oxoglutarate = 3-(imidazol-4-yl)-2-oxopropyl phosphate + L-glutamate [RHEA:23744]
  Cofactors: pyridoxal 5'-phosphate
  Evidence for the pathway: by sequence model
Step 7 of 9: Histidinol-phosphate aminotransferase 2, gene hisC2 (Tcr_1194), UniProt Q31GD4, EC 2.6.1.9
  L-histidinol phosphate + 2-oxoglutarate = 3-(imidazol-4-yl)-2-oxopropyl phosphate + L-glutamate [RHEA:23744]
  Cofactors: pyridoxal 5'-phosphate
  Evidence for the pathway: by sequence model
Step 9 of 9: Histidinol dehydrogenase, gene hisD (Tcr_0989), UniProt Q31GY9, EC 1.1.1.23
  L-histidinol + 2 NAD(+) + H2O = L-histidine + 2 NADH + 3 H(+) [RHEA:20641]
  Cofactors: Zn(2+)
  Function: Catalyzes the sequential NAD-dependent oxidations of L-histidinol to L-histidinaldehyde and then to L-histidine.
  Evidence for the pathway: by sequence model

Pathway: L-histidine biosynthesis (amino-acid biosynthesis) in Hydrogenovibrio crunogenus (strain DSM 25203 / XCL-2) (Thiomicrospira crunogena).
